MNXR178881: TRANS-RXNAVI-26524.ce.brachyexp.CPD-8066_CPD-8066

Reaction: PMF (MNXM01) [side 1] + ajugose (MNXM10611) [side 1] = PMF (MNXM01) [side 2] + ajugose (MNXM10611) [side 2]
Mass and charge balanced. Transport between compartments.

The same reaction in each source database:
- ModelSEED rxn29595 (TRANS-RXNAVI-26524.ce.brachyexp.CPD-8066_CPD-8066): H+ [outside] + Ajugose [outside] = H+ [inside] + Ajugose [inside]
